EC 1.14.13.58: benzoyl-CoA 3-monooxygenase (BRENDA)
Reaction: benzoyl-CoA + NADPH + H+ + O2 = 3-hydroxybenzoyl-CoA + NADP+ + H2O
Class: Oxidoreductases > Acting on paired donors, with incorporation or reduction of molecular oxygen > With NADH or NADPH as one donor, and incorporation of one atom of oxygen into the other donor
Synonyms: Benzoyl-CoA 3-hydroxylase, Oxygenase, benzoyl coenzyme A 3-mono
BRENDA pathways: 3-phenylpropionate degradation
MetaCyc pathways: 3-phenylpropanoate degradation

Altenschmidt, U.; Oswald, B.; Steiner, E.; Herrmann, H.; Fuchs, G. New aerobic benzoate oxidation pathway via benzoyl-coenzyme A and 3-hydroxybenzoyl-coenzyme A in a denitrifying Pseudomonas sp. (1993), J. Bacteriol., 175, 4851-4858.
Organisms: Pseudomonas sp., Pseudomonas sp. KB740
Natural substrates and products: Benzoyl-CoA + NADPH + O2 -> ? (enzyme is specifically induced during aerobic growth with benzoate) [Pseudomonas sp., Pseudomonas sp. KB740]; Benzoyl-CoA + NADPH + O2 -> ? (second enzyme in a variant of the aerobic benzoate degradation pathway) [Pseudomonas sp., Pseudomonas sp. KB740]
Cofactors: FAD (required) [Pseudomonas sp.]; FAD (Km: 0.15 mM) [Pseudomonas sp.]; NADPH (required) [Pseudomonas sp.]
KM: 0.003 mM for benzoyl-CoA [Pseudomonas sp.]; 0.125 mM for NADPH [Pseudomonas sp.]
Specific activity: 0.025 µmol/min/mg [Pseudomonas sp.]
Purification: partial [Pseudomonas sp.]

Niemetz, R.; Altenschmidt, U.; Brucker, S.; Fuchs, G. Benzoyl-coenzyme-A 3-monooxygenase, a flavin-dependent hydroxylase. Purification, some properties and its role in aerobic benzoate oxidation via gentisate in a denitrifying bacterium (1995), Eur. J. Biochem., 227, 161-168.
Organisms: Pseudomonas sp., Pseudomonas sp. KB740
Natural substrates and products: Benzoyl-CoA + NADPH + O2 -> ? (second enzyme in a variant of the aerobic benzoate degradation pathway) [Pseudomonas sp., Pseudomonas sp. KB740]
Substrates and products: benzoyl-CoA + NADPH + O2 -> 3-hydroxybenzoyl-CoA + NADP+ + H2O (no activity with NADH) [Pseudomonas sp., Pseudomonas sp. KB740]
Cofactors: FAD (reaction is strictly dependent on the presence of a flavin nucleotide, FMN or FAD as cofactor) [Pseudomonas sp.]; FMN (reaction is strictly dependent on the presence of a flavin nucleotide, FMN or FAD as cofactor) [Pseudomonas sp.]; NADPH (required) [Pseudomonas sp.]; NADPH (no activity with NADH) [Pseudomonas sp.]
Inhibitors (-): EDTA [Pseudomonas sp.]
Specific activity: 1.812 µmol/min/mg [Pseudomonas sp.]
Source tissue: culture condition:benzoate-grown cell (grown aerobically) [Pseudomonas sp.]
Subunits: monomer (1 * 63000, SDS-PAGE) [Pseudomonas sp.]
Molecular weight: 63000 Da (1 * 63000, SDS-PAGE) [Pseudomonas sp.]; 65000 Da (gel filtration) [Pseudomonas sp.]
pH optimum: 8 [Pseudomonas sp.]
pH range: 6.5-8.5 (50% of maximal activity at pH 6.5 and at pH 8.5) [Pseudomonas sp.]
Storage: -70°C, 50% loss of activity after 1 week [Pseudomonas sp.]